A compound

[Properties]
* Formula: C10H15N5O10P2
* Exact mass: 427.0294
* Mol weight: 427.20

This compound is Adenosine 2',5'-bisphosphate.
KEGG compound C03850

[Cross-references]
* CAS: 3805-37-6
* PubChem: 6587
* PDB-CCD: A2P[PDBj]
* NIKKAJI: J79.857F
